# 2-epi-5-epi-Valiolone
KEGG compound C17691
Also called: (2S,3S,4S,5R)-2,3,4,5-Tetrahydroxy-5-(hydroxymethyl)cyclohexan-1-one

Properties:
  Formula: C7H12O6
  Exact mass: 192.0634
  Mol weight: 192.17

Reactions:
  alpha-D-Sedoheptulopyranose 7-phosphate <=> 2-epi-5-epi-Valiolone + Orthophosphate (R10937, EC 4.2.3.152)
  2-epi-5-epi-Valiolone <=> 5-epi-Valiolone (R11079, EC 5.1.3.33)
  ATP + 2-epi-5-epi-Valiolone <=> ADP + 2-epi-5-epi-Valiolone 7-phosphate (R11185, EC 2.7.1.188)
  2-epi-5-epi-Valiolone + NAD+ <=> Demethylgadusol + NADH + H+ (R13233, EC 1.3.1.126)

Pathways:
  Acarbose and validamycin biosynthesis (map00525)
  Metabolic pathways (map01100)
  Biosynthesis of secondary metabolites (map01110)

Modules:
  Acarbose biosynthesis, sedoheptulopyranose-7P => acarbose (M00814)
  Validamycin A biosynthesis, sedoheptulopyranose-7P => validamycin A (M00815)

Cross-references:
  PubChem: 254741156
